Pathway figure: Mucosal innate immune responses to STIs in the female genital tract that could potentiate HIV transmission risk
Paper: Mechanisms of sexually transmitted infection‐induced inflammation in women: implications for HIV risk. Ruth Mwatelah, et al. J Int AIDS Soc. 2019 Aug;22(Suppl Suppl 6):e25346. PMC6715949, F1
Candidate Homo sapiens genes, from OCR of the figure and alias matching: TLR2, MYD88, IRF3, IRF7, IL1B

Caption: Mucosal innate immune responses to STIs in the female genital tract that could potentiate HIV transmission risk. Depicted are several of the modes through which STIs might increase the risk of HIV acquisition. Infection with STIs results to physical abrasion, ulcer formation and increase of pro‐inflammatory cytokines resulting in inflammation. Inflammation increases the availability of HIV target cells in the sub‐mucosa. During N. gonorrhoeae infection, TLR2 and 4 detect lipooligosaccharide and induce a NF‐KB driven immune response resulting to production of cytokines. Infection with C. trachomatis results in death of some cells which in turn produce elementary bodies. C. trachomatis infection is detected by inflammasomes resulting to production of IL‐1b and IL‐8 through the NLR3 pathway. TLR9 detects the CpG island in Genomic material of the HPV virus inducing an immune response through the MYD88 pathway. TLR3 detects the viral nucleic acid to induce an immune response through the IRF and IR7 pathways.
